Olfr373 (MGI:MGI:3030207)
Organism: Mus musculus
Type: Gene Ontology causal activity model

Annotated activities:
- Or2z9 acts causally upstream of or within G protein-coupled receptor signaling pathway [PMID 14611657]
- Or2z9 acts causally upstream of or within sensory perception of smell [PMID 14611657]
- Or2z9 has olfactory receptor activity [PMID 14611657]
Other statements:
- Or2z9 (located in membrane) [PMID 14611657]